Relations of Homo sapiens SMG1P4 in Comparative Toxicogenomics Database, through Pathway Commons

SMG1P4 is affected by bisphenol A [PMID 33670352].